Organism: Leptothrix cholodnii (strain ATCC 51168 / LMG 8142 / SP-6) (Leptothrix discophora (strain SP-6))

Sub-pathway: AMP from ADP
Step 1 of 1: Adenylate kinase, gene adk (Lcho_2558), UniProt B1Y6I7, EC 2.7.4.3
  AMP + ATP = 2 ADP [RHEA:12973]
  Location: Cytoplasm
  Function: Catalyzes the reversible transfer of the terminal phosphate group between ATP and AMP. Plays an important role in cellular energy homeostasis and in adenine nucleotide metabolism.
  Evidence for the pathway: by sequence model

Pathway: AMP biosynthesis via salvage pathway (purine metabolism) in Leptothrix cholodnii (strain ATCC 51168 / LMG 8142 / SP-6) (Leptothrix discophora (strain SP-6)).
